(1R,4R)-Dihydrocarvone (cpd08252) in ModelSEED biochemistry

formula C10H16O, charge 0, mass 152.0; SMILES C=C(C)[C@@H]1CC[C@@H](C)C(=O)C1; InChIKey AZOCECCLWFDTAP-RKDXNWHRSA-N

Synonyms: (+)-dihydrocarvone; (1R,4R)-p-menth-8-en-2-one; (2R,5R)-2-methyl-5-(prop-1-en-2-yl)cyclohexanone; (2R,5R)-2-methyl-5-isopropenylcyclohexanone; (2R,5R)-5-isopropenyl-2-methylcyclohexanone; (2R-trans)-2-Methyl-5-(1-methylvinyl)cyclohexan-1-one; (E)-dihydrocarvone; d-Dihydrocarvone

KEGG C11398; MetaCyc CPD-10039; ChEBI 154

Formed in:
- (1R,2R,4R)-Dihydrocarveol => 2 H+ + (1R,4R)-Dihydrocarvone (rxn04242, EC 1.1.1.296)
- (1R,2S,4R)-Neo-dihydrocarveol => 2 H+ + (1R,4R)-Dihydrocarvone (rxn04244, EC 1.1.1.296)
- Carvol + AH2 <=> (1R,4R)-Dihydrocarvone + A (rxn07104, EC 1.3.99.25)
- NAD + (1R,2R,4R)-Dihydrocarveol <=> NADH + H+ + (1R,4R)-Dihydrocarvone (rxn39694)
- NAD + (1R,2S,4R)-Neo-dihydrocarveol <=> NADH + H+ + (1R,4R)-Dihydrocarvone (rxn39696, EC 1.1.1.296)
Consumed in:
- (1R,4R)-Dihydrocarvone <=> (1S,4R)-Iso-dihydrocarvone (rxn04246)
- (1R,4R)-Dihydrocarvone => (4R,7R)-4-Isopropenyl-7-methyl-2-oxo-oxepanone (rxn04252, EC 1.14.13.105)
- NADPH + O2 + H+ + (1R,4R)-Dihydrocarvone => H2O + NADP + (3R,6R)-6-isopropenyl-3-methyloxepan-2-one (rxn25542, EC 1.14.13.105)
- (1R,4R)-Dihydrocarvone + Acceptor <=> Carvol + Donor-H2 (rxn25545, EC 1.3.99.25)
- NADPH + O2 + H+ + (1R,4R)-Dihydrocarvone => H2O + NADP + (4R,7R)-4-Isopropenyl-7-methyl-2-oxo-oxepanone (rxn39702, EC 1.14.13.105)
- (1R,4R)-Dihydrocarvone + Sulfur-Acceptors <=> 2 H+ + Carvol + Donor-H2 (rxn50071)